Caption: Schematic diagram of the signalling pathways in vascular endothelial cells that contribute to the beneficial effects of oligonol on hyperglycaemia-induced eNOS dysfunction. BK activates eNOS by phosphorylation of Ser-1177 via the PI3-K/Akt pathway and by dephosphorylation of Thr-495 possibly due to the Ca2+/calmodulin (CaM)-dependent pathway. Hyperglycaemia reduces BK-stimulated phosphorylation of eNOS at Ser-1177 by inhibiting the PI3-K/Akt pathway. Oligonol reverses activation of the PI3-K/Akt pathway leading to the improved phosphorylation level of eNOS at Ser-1177. Hyperglycaemia also generates ROS with inactivation of SOD. ROS are upstream signalling molecules to PKCε which is involved in the hyperglycaemia-induced blockade of dephosphorylation of eNOS at Thr-495. Oligonol upregulates SOD and counteracts the action of PKCε. BK, bradykinin; eNOS, endothelial nitric oxide synthase; PKC, protein kinase C; ROS, reactive oxygen species; SOD, superoxide dismutase.
Paper: Beneficial effect of the oligomerized polyphenol oligonol on high glucose-induced changes in eNOS phosphorylation and dephosphorylation in endothelial cells. Xiao-Hong Zhang, et al. Br J Pharmacol. 2010 Feb;159(4):928-938. PMC2829218, F11
Pathway figure: Signalling pathways in vascular endothelial cells that contribute to the beneficial effects of oligonol on hyperglycaemia-induced eNOS dysfunction
